Type: synthetic organic

Targets:
1. LPA1 receptor [LPAR1] (antagonist; pKi 6.1; human; PMID 19509223)
2. LPA1 receptor [LPAR1] (antagonist; pIC50 5.7; human; PMID 19509223)

Ligand: anti-BrP-LPA